# MeCP2-Sin3a-Hdac complex
Organism: Rattus norvegicus
Source: CORUM 5.0

Subunits:
1. 
2. Hdac1
3. Mecp2
4. Sin3a